Curated chemical-gene interactions, Comparative Toxicogenomics Database
Organism: Rattus norvegicus

The compound results in increased expression of protein:
- Cyp1a1, Cyp1a2, Cyp2b1, Cyp2b2 (PMID 15350676)
- Cyp19a1, Dbh, Th (PMID 28463726)
- Cyp2e1, Cyp3a23-3a1, Keap1 (PMID 31029719)
- Lhb (PMID 16085667)

The compound results in decreased expression of protein:
- Cat, Nfe2l2, Nqo1, Sod1 (PMID 31029719)
- Maoa, Maob (PMID 28463726)

The compound results in increased expression of mRNA:
- Cyp19a1, Dbh, Th, THP2 (PMID 28463726)
- Gls (PMID 26141220)

The compound affects the expression of mRNA:
- Comt (PMID 28463726)
- Gad2 (PMID 26141220)

The compound results in decreased expression of mRNA:
- Maoa, Maob (PMID 28463726)

The compound affects the expression of protein:
- Comt (PMID 28463726)

The compound results in increased secretion of protein:
- Gcg (PMID 10582558)

The compound results in increased activity of protein:
- Por (PMID 15350676)

Interactions in context:
- the compound binds to and results in increased activity of ADRA2A protein (PMID 10582558)
- [Idazoxan binds to and results in decreased activity of ADRA2A protein] which results in decreased susceptibility to the compound (PMID 10582558)
- KEAP1 protein affects the reaction [the compound results in decreased expression of CAT protein] (PMID 31029719)
- Tamoxifen inhibits the reaction [the compound affects the expression of COMT mRNA] (PMID 28463726)
- Tamoxifen inhibits the reaction [the compound affects the expression of COMT protein] (PMID 28463726)
- Tamoxifen inhibits the reaction [the compound results in increased expression of DBH mRNA] (PMID 28463726)
- Tamoxifen inhibits the reaction [the compound results in increased expression of DBH protein] (PMID 28463726)
- Idazoxan inhibits the reaction [the compound affects the expression of GAD2 mRNA] (PMID 26141220)
- [methylhistaprodifen co-treated with Idazoxan] inhibits the reaction [the compound affects the expression of GAD2 mRNA] (PMID 26141220)
- methylhistaprodifen inhibits the reaction [the compound affects the expression of GAD2 mRNA] (PMID 26141220)
- [methylhistaprodifen co-treated with Idazoxan] inhibits the reaction [the compound results in increased expression of GLS mRNA] (PMID 26141220)
- methylhistaprodifen inhibits the reaction [the compound results in increased expression of GLS mRNA] (PMID 26141220)
- KEAP1 protein affects the reaction [the compound results in decreased expression of NFE2L2 protein] (PMID 31029719)
- KEAP1 protein affects the reaction [the compound results in decreased expression of NQO1 protein] (PMID 31029719)
- KEAP1 protein affects the reaction [the compound results in decreased expression of SOD1 protein] (PMID 31029719)
- Tamoxifen inhibits the reaction [the compound results in decreased expression of MAOA mRNA] (PMID 28463726)
- Tamoxifen inhibits the reaction [the compound results in decreased expression of MAOA protein] (PMID 28463726)
- Tamoxifen inhibits the reaction [the compound results in decreased expression of MAOB mRNA] (PMID 28463726)
- Tamoxifen inhibits the reaction [the compound results in decreased expression of MAOB protein] (PMID 28463726)
- Tamoxifen inhibits the reaction [the compound results in increased expression of TH mRNA] (PMID 28463726)
- Tamoxifen inhibits the reaction [the compound results in increased expression of TH protein] (PMID 28463726)
- Tamoxifen inhibits the reaction [the compound results in increased expression of THP2 mRNA] (PMID 28463726)

Effects on cell and tissue processes:
- 1-aminobenzotriazole inhibits the reaction [the compound results in decreased cellular metabolic process], in Embryo, Mammalian, Hippocampus, Neurons, Cells, Cultured (PMID 31029719)
- Acetylcysteine inhibits the reaction [the compound results in decreased cellular metabolic process], in Embryo, Mammalian, Hippocampus, Neurons, Cells, Cultured (PMID 31029719)
- the compound results in decreased cellular metabolic process, in Embryo, Mammalian, Hippocampus, Neurons, Cells, Cultured (PMID 31029719)
- 1-aminobenzotriazole inhibits the reaction [the compound results in increased cysteine-type endopeptidase activity], in Embryo, Mammalian, Hippocampus, Neurons, Cells, Cultured (PMID 31029719)
- [Acetylcysteine co-treated with 1-aminobenzotriazole] inhibits the reaction [the compound results in increased cysteine-type endopeptidase activity], in Embryo, Mammalian, Hippocampus, Neurons, Cells, Cultured (PMID 31029719)
- Acetylcysteine inhibits the reaction [the compound results in increased cysteine-type endopeptidase activity], in Embryo, Mammalian, Hippocampus, Neurons, Cells, Cultured (PMID 31029719)
- the compound results in increased cysteine-type endopeptidase activity, in Embryo, Mammalian, Hippocampus, Neurons, Cells, Cultured (PMID 31029719)
- the compound results in decreased dopamine catabolic process, in Prefrontal Cortex (PMID 28463726)
- the compound results in decreased dopamine catabolic process, in Corpus Striatum (PMID 28463726)
- the compound results in decreased dopamine catabolic process, in Hippocampus (PMID 28463726)
- [the compound results in decreased dopamine catabolic process] which results in decreased abundance of 3,4-Dihydroxyphenylacetic Acid, in Prefrontal Cortex (PMID 28463726)
- [the compound results in decreased dopamine catabolic process] which results in decreased abundance of 3,4-Dihydroxyphenylacetic Acid, in Corpus Striatum (PMID 28463726)
- [the compound results in decreased dopamine catabolic process] which results in decreased abundance of 3,4-Dihydroxyphenylacetic Acid, in Hippocampus (PMID 28463726)
- [the compound results in decreased dopamine catabolic process] which results in decreased abundance of Homovanillic Acid, in Prefrontal Cortex (PMID 28463726)
- [the compound results in decreased dopamine catabolic process] which results in decreased abundance of Homovanillic Acid, in Corpus Striatum (PMID 28463726)
- [the compound results in decreased dopamine catabolic process] which results in decreased abundance of Homovanillic Acid, in Hippocampus (PMID 28463726)
- [the compound results in decreased dopamine catabolic process] which results in increased abundance of Dopamine, in Prefrontal Cortex (PMID 28463726)
- [the compound results in decreased dopamine catabolic process] which results in increased abundance of Dopamine, in Corpus Striatum (PMID 28463726)
- [the compound results in decreased dopamine catabolic process] which results in increased abundance of Dopamine, in Hippocampus (PMID 28463726)
- Tamoxifen inhibits the reaction [the compound results in decreased dopamine catabolic process], in Prefrontal Cortex (PMID 28463726)
- Tamoxifen inhibits the reaction [the compound results in decreased dopamine catabolic process], in Corpus Striatum (PMID 28463726)
- Tamoxifen inhibits the reaction [the compound results in decreased dopamine catabolic process], in Hippocampus (PMID 28463726)
- Tamoxifen inhibits the reaction [[the compound results in decreased dopamine catabolic process] which results in decreased abundance of 3,4-Dihydroxyphenylacetic Acid], in Prefrontal Cortex (PMID 28463726)
- Tamoxifen inhibits the reaction [[the compound results in decreased dopamine catabolic process] which results in decreased abundance of 3,4-Dihydroxyphenylacetic Acid], in Corpus Striatum (PMID 28463726)
- Tamoxifen inhibits the reaction [[the compound results in decreased dopamine catabolic process] which results in decreased abundance of 3,4-Dihydroxyphenylacetic Acid], in Hippocampus (PMID 28463726)
- Tamoxifen inhibits the reaction [[the compound results in decreased dopamine catabolic process] which results in decreased abundance of Homovanillic Acid], in Prefrontal Cortex (PMID 28463726)
- Tamoxifen inhibits the reaction [[the compound results in decreased dopamine catabolic process] which results in decreased abundance of Homovanillic Acid], in Corpus Striatum (PMID 28463726)
- Tamoxifen inhibits the reaction [[the compound results in decreased dopamine catabolic process] which results in decreased abundance of Homovanillic Acid], in Hippocampus (PMID 28463726)
- Tamoxifen inhibits the reaction [[the compound results in decreased dopamine catabolic process] which results in increased abundance of Dopamine], in Prefrontal Cortex (PMID 28463726)
- Tamoxifen inhibits the reaction [[the compound results in decreased dopamine catabolic process] which results in increased abundance of Dopamine], in Corpus Striatum (PMID 28463726)
- Tamoxifen inhibits the reaction [[the compound results in decreased dopamine catabolic process] which results in increased abundance of Dopamine], in Hippocampus (PMID 28463726)
- the compound results in increased estrogen metabolic process, in Prefrontal Cortex (PMID 28463726)
- the compound results in increased estrogen metabolic process, in Corpus Striatum (PMID 28463726)
- the compound results in increased estrogen metabolic process, in Hippocampus (PMID 28463726)
- [the compound results in increased estrogen metabolic process] which results in decreased abundance of Estradiol, in Prefrontal Cortex (PMID 28463726)
- [the compound results in increased estrogen metabolic process] which results in decreased abundance of Estradiol, in Corpus Striatum (PMID 28463726)
- [the compound results in increased estrogen metabolic process] which results in decreased abundance of Estradiol, in Hippocampus (PMID 28463726)
- the compound affects gamma-aminobutyric acid biosynthetic process, in Hippocampus, Neurons, Cells, Cultured (PMID 26141220)
- Idazoxan inhibits the reaction [the compound affects gamma-aminobutyric acid biosynthetic process], in Hippocampus, Neurons, Cells, Cultured (PMID 26141220)
- [methylhistaprodifen co-treated with Idazoxan] inhibits the reaction [the compound affects gamma-aminobutyric acid biosynthetic process], in Hippocampus, Neurons, Cells, Cultured (PMID 26141220)
- methylhistaprodifen inhibits the reaction [the compound affects gamma-aminobutyric acid biosynthetic process], in Hippocampus, Neurons, Cells, Cultured (PMID 26141220)
- 1-aminobenzotriazole inhibits the reaction [the compound results in increased hydrogen peroxide biosynthetic process], in Embryo, Mammalian, Hippocampus, Neurons, Cells, Cultured (PMID 31029719)
- Acetylcysteine inhibits the reaction [the compound results in increased hydrogen peroxide biosynthetic process], in Embryo, Mammalian, Hippocampus, Neurons, Cells, Cultured (PMID 31029719)
- the compound results in increased hydrogen peroxide biosynthetic process, in Embryo, Mammalian, Hippocampus, Neurons, Cells, Cultured (PMID 31029719)
- KEAP1 protein affects the reaction [1-aminobenzotriazole inhibits the reaction [the compound results in increased hydrogen peroxide biosynthetic process]], in Embryo, Mammalian, Hippocampus, Neurons, Cells, Cultured (PMID 31029719)
- KEAP1 protein affects the reaction [the compound results in increased hydrogen peroxide biosynthetic process], in Embryo, Mammalian, Hippocampus, Neurons, Cells, Cultured (PMID 31029719)
- the compound affects L-glutamate biosynthetic process, in Hippocampus, Neurons, Cells, Cultured (PMID 26141220)
- Idazoxan inhibits the reaction [the compound affects L-glutamate biosynthetic process], in Hippocampus, Neurons, Cells, Cultured (PMID 26141220)
- [methylhistaprodifen co-treated with Idazoxan] inhibits the reaction [the compound affects L-glutamate biosynthetic process], in Hippocampus, Neurons, Cells, Cultured (PMID 26141220)
- methylhistaprodifen inhibits the reaction [the compound affects L-glutamate biosynthetic process], in Hippocampus, Neurons, Cells, Cultured (PMID 26141220)
- 1-aminobenzotriazole inhibits the reaction [[the compound results in increased lipid catabolic process] which results in increased abundance of Malondialdehyde], in Embryo, Mammalian, Hippocampus, Neurons, Cells, Cultured (PMID 31029719)
- Acetylcysteine inhibits the reaction [[the compound results in increased lipid catabolic process] which results in increased abundance of Malondialdehyde], in Embryo, Mammalian, Hippocampus, Neurons, Cells, Cultured (PMID 31029719)
- the compound results in increased lipid catabolic process, in Embryo, Mammalian, Hippocampus, Neurons, Cells, Cultured (PMID 31029719)
- [the compound results in increased lipid catabolic process] which results in increased abundance of Malondialdehyde, in Embryo, Mammalian, Hippocampus, Neurons, Cells, Cultured (PMID 31029719)
- KEAP1 protein affects the reaction [[the compound results in increased lipid catabolic process] which results in increased abundance of Malondialdehyde], in Embryo, Mammalian, Hippocampus, Neurons, Cells, Cultured (PMID 31029719)
- the compound results in decreased norepinephrine catabolic process, in Prefrontal Cortex (PMID 28463726)
- the compound results in decreased norepinephrine catabolic process, in Corpus Striatum (PMID 28463726)
- the compound results in decreased norepinephrine catabolic process, in Hippocampus (PMID 28463726)
- [the compound results in decreased norepinephrine catabolic process] which results in decreased abundance of Methoxyhydroxyphenylglycol, in Prefrontal Cortex (PMID 28463726)
- [the compound results in decreased norepinephrine catabolic process] which results in decreased abundance of Methoxyhydroxyphenylglycol, in Corpus Striatum (PMID 28463726)
- [the compound results in decreased norepinephrine catabolic process] which results in decreased abundance of Methoxyhydroxyphenylglycol, in Hippocampus (PMID 28463726)
- [the compound results in decreased norepinephrine catabolic process] which results in increased abundance of Norepinephrine, in Prefrontal Cortex (PMID 28463726)
- [the compound results in decreased norepinephrine catabolic process] which results in increased abundance of Norepinephrine, in Corpus Striatum (PMID 28463726)
- [the compound results in decreased norepinephrine catabolic process] which results in increased abundance of Norepinephrine, in Hippocampus (PMID 28463726)
- Tamoxifen inhibits the reaction [the compound results in decreased norepinephrine catabolic process], in Prefrontal Cortex (PMID 28463726)
- Tamoxifen inhibits the reaction [the compound results in decreased norepinephrine catabolic process], in Corpus Striatum (PMID 28463726)
- Tamoxifen inhibits the reaction [the compound results in decreased norepinephrine catabolic process], in Hippocampus (PMID 28463726)
- Tamoxifen inhibits the reaction [[the compound results in decreased norepinephrine catabolic process] which results in decreased abundance of Methoxyhydroxyphenylglycol], in Prefrontal Cortex (PMID 28463726)
- Tamoxifen inhibits the reaction [[the compound results in decreased norepinephrine catabolic process] which results in decreased abundance of Methoxyhydroxyphenylglycol], in Corpus Striatum (PMID 28463726)
- Tamoxifen inhibits the reaction [[the compound results in decreased norepinephrine catabolic process] which results in decreased abundance of Methoxyhydroxyphenylglycol], in Hippocampus (PMID 28463726)
- Tamoxifen inhibits the reaction [[the compound results in decreased norepinephrine catabolic process] which results in increased abundance of Norepinephrine], in Prefrontal Cortex (PMID 28463726)
- Tamoxifen inhibits the reaction [[the compound results in decreased norepinephrine catabolic process] which results in increased abundance of Norepinephrine], in Corpus Striatum (PMID 28463726)
- Tamoxifen inhibits the reaction [[the compound results in decreased norepinephrine catabolic process] which results in increased abundance of Norepinephrine], in Hippocampus (PMID 28463726)
- the compound results in increased positive regulation of cell death, in Hippocampus, Neurons, Cells, Cultured (PMID 26141220)
- Idazoxan inhibits the reaction [the compound results in increased positive regulation of cell death], in Hippocampus, Neurons, Cells, Cultured (PMID 26141220)
- [methylhistaprodifen co-treated with Idazoxan] inhibits the reaction [the compound results in increased positive regulation of cell death], in Hippocampus, Neurons, Cells, Cultured (PMID 26141220)
- methylhistaprodifen inhibits the reaction [the compound results in increased positive regulation of cell death], in Hippocampus, Neurons, Cells, Cultured (PMID 26141220)
- the compound results in increased positive regulation of testosterone secretion, in Serum (PMID 28463726)
- 1-aminobenzotriazole inhibits the reaction [the compound results in increased protein oxidation], in Embryo, Mammalian, Hippocampus, Neurons, Cells, Cultured (PMID 31029719)
- Acetylcysteine inhibits the reaction [the compound results in increased protein oxidation], in Embryo, Mammalian, Hippocampus, Neurons, Cells, Cultured (PMID 31029719)
- the compound results in increased protein oxidation, in Embryo, Mammalian, Hippocampus, Neurons, Cells, Cultured (PMID 31029719)
- KEAP1 protein affects the reaction [the compound results in increased protein oxidation], in Embryo, Mammalian, Hippocampus, Neurons, Cells, Cultured (PMID 31029719)
- the compound affects regulation of synaptic transmission, GABAergic, in Hippocampus, Neurons, Cells, Cultured (PMID 26141220)
- Idazoxan inhibits the reaction [the compound affects regulation of synaptic transmission, GABAergic], in Hippocampus, Neurons, Cells, Cultured (PMID 26141220)
- methylhistaprodifen inhibits the reaction [the compound affects regulation of synaptic transmission, GABAergic], in Hippocampus, Neurons, Cells, Cultured (PMID 26141220)
- the compound affects regulation of synaptic transmission, glutamatergic, in Hippocampus, Neurons, Cells, Cultured (PMID 26141220)
- Idazoxan inhibits the reaction [the compound affects regulation of synaptic transmission, glutamatergic], in Hippocampus, Neurons, Cells, Cultured (PMID 26141220)
- methylhistaprodifen inhibits the reaction [the compound affects regulation of synaptic transmission, glutamatergic], in Hippocampus, Neurons, Cells, Cultured (PMID 26141220)
- the compound results in decreased serotonin catabolic process, in Prefrontal Cortex (PMID 28463726)
- the compound results in decreased serotonin catabolic process, in Corpus Striatum (PMID 28463726)
- the compound results in decreased serotonin catabolic process, in Hippocampus (PMID 28463726)
- [the compound results in decreased serotonin catabolic process] which results in decreased abundance of Hydroxyindoleacetic Acid, in Prefrontal Cortex (PMID 28463726)
- [the compound results in decreased serotonin catabolic process] which results in decreased abundance of Hydroxyindoleacetic Acid, in Corpus Striatum (PMID 28463726)
- [the compound results in decreased serotonin catabolic process] which results in decreased abundance of Hydroxyindoleacetic Acid, in Hippocampus (PMID 28463726)
- [the compound results in decreased serotonin catabolic process] which results in increased abundance of Serotonin, in Prefrontal Cortex (PMID 28463726)
- [the compound results in decreased serotonin catabolic process] which results in increased abundance of Serotonin, in Corpus Striatum (PMID 28463726)
- [the compound results in decreased serotonin catabolic process] which results in increased abundance of Serotonin, in Hippocampus (PMID 28463726)
- Tamoxifen inhibits the reaction [the compound results in decreased serotonin catabolic process], in Prefrontal Cortex (PMID 28463726)
- Tamoxifen inhibits the reaction [the compound results in decreased serotonin catabolic process], in Corpus Striatum (PMID 28463726)
- Tamoxifen inhibits the reaction [the compound results in decreased serotonin catabolic process], in Hippocampus (PMID 28463726)
- Tamoxifen inhibits the reaction [[the compound results in decreased serotonin catabolic process] which results in decreased abundance of Hydroxyindoleacetic Acid], in Prefrontal Cortex (PMID 28463726)
- Tamoxifen inhibits the reaction [[the compound results in decreased serotonin catabolic process] which results in decreased abundance of Hydroxyindoleacetic Acid], in Corpus Striatum (PMID 28463726)
- Tamoxifen inhibits the reaction [[the compound results in decreased serotonin catabolic process] which results in decreased abundance of Hydroxyindoleacetic Acid], in Hippocampus (PMID 28463726)
- Tamoxifen inhibits the reaction [[the compound results in decreased serotonin catabolic process] which results in increased abundance of Serotonin], in Prefrontal Cortex (PMID 28463726)
- Tamoxifen inhibits the reaction [[the compound results in decreased serotonin catabolic process] which results in increased abundance of Serotonin], in Corpus Striatum (PMID 28463726)
- Tamoxifen inhibits the reaction [[the compound results in decreased serotonin catabolic process] which results in increased abundance of Serotonin], in Hippocampus (PMID 28463726)
- the compound results in increased tryptophan 5-monooxygenase activity, in Prefrontal Cortex (PMID 28463726)
- the compound results in increased tryptophan 5-monooxygenase activity, in Corpus Striatum (PMID 28463726)
- the compound results in increased tryptophan 5-monooxygenase activity, in Hippocampus (PMID 28463726)
- Tamoxifen inhibits the reaction [the compound results in increased tryptophan 5-monooxygenase activity], in Prefrontal Cortex (PMID 28463726)
- Tamoxifen inhibits the reaction [the compound results in increased tryptophan 5-monooxygenase activity], in Corpus Striatum (PMID 28463726)
- Tamoxifen inhibits the reaction [the compound results in increased tryptophan 5-monooxygenase activity], in Hippocampus (PMID 28463726)

Compound: amitraz (MeSH C014983)
